Organism: Homo sapiens
Source: CORUM
Cell line: plasma
Purification: molecular sieving
Reference: PMID 2459123

Subunits (2):
- SERPINE1 (serpin family E member 1): Plasminogen activator inhibitor 1
- VTN (vitronectin): Vitronectin

Complex: SERPINE1-VTN complex
Binding of vitronectin to PAI-1 stabilizes PAI-1 to effectively control the onset of plasminogen activation (PMID: 2459123; PMID:1698787).
Synonyms: PAI1-Vitronectin complex; PAI-1-PAI-1-BP complex
Functions: regulation of plasminogen activation; regulation of fibrinolysis
